Reaction: NADP(+) (MNXM5) + 7-dehydrodesmosterol (MNXM941) = 7-dehydrocholesterol (MNXM730454) + NADPH (MNXM738702)
Not balanced or not checked.
Compounds:
- NADP(+) (MNXM5; chebi:58349), C21H25N7O17P3, charge -3, SMILES NC(=O)C1=CC=C[N+]([C@@H]2O[C@H](COP(=O)([O-])OP(=O)([O-])OC[C@H]3O[C@@H](N4C=NC5=C4N=CN=C5N)[C@H](OP(=O)([O-])[O-])[C@@H]3O)[C@@H](O)[C@H]2O)=C1
- 7-dehydrodesmosterol (MNXM941; chebi:27910), C27H42O, charge 0, SMILES CC(C)=CCC[C@@H](C)[C@H]1CC[C@H]2C3=CC=C4C[C@@H](O)CC[C@]4(C)[C@H]3CC[C@]12C
- 7-dehydrocholesterol (MNXM730454; chebi:17759), C27H44O, charge 0, SMILES CC(C)CCC[C@@H](C)[C@H]1CC[C@H]2C3=CC=C4C[C@@H](O)CC[C@]4(C)[C@H]3CC[C@]12C
- NADPH (MNXM738702; chebi:57783), C21H26N7O17P3, charge -4, SMILES NC(=O)C1=CN([C@@H]2O[C@H](COP(=O)([O-])OP(=O)([O-])OC[C@H]3O[C@@H](N4C=NC5=C4N=CN=C5N)[C@H](OP(=O)([O-])[O-])[C@@H]3O)[C@@H](O)[C@H]2O)C=CC1

The same reaction in each source database:
- ModelSEED: NADP + 3 H+ + 7-Dehydrodesmosterol = NADPH + Provitamin D3

Names: Delta(24)-sterol reductase
EC numbers: 1.3.1.72 (Delta(24)-sterol reductase)
Source identifiers: ModelSEED rxn07338
MetaNetX MNXR135573
